CDP-diacylglycerol biosynthesis in Shewanella oneidensis (strain ATCC 700550 / JCM 31522 / CIP 106686 / LMG 19005 / NCIMB 14063 / MR-1)

Class: Phospholipid metabolism

Sub-pathway: CDP-diacylglycerol from sn-glycerol 3-phosphate
Step 1 of 3: Glycerol-3-phosphate acyltransferase, gene plsB (SO_4602), UniProt Q8E8Q9, EC 2.3.1.15
  sn-glycerol 3-phosphate + an acyl-CoA = a 1-acyl-sn-glycero-3-phosphate + CoA [RHEA:15325]
  Location: Cell inner membrane; Peripheral membrane protein; Cytoplasmic side
  Evidence for the pathway: by sequence model
